Possible Homo sapiens genes, matched automatically to the figure's text: REL, NFKB1, NFKB2, DRAM1, RELB, RELA

Caption: Dram1-modulated autophagic defense pathway in macrophages. Following infection of zebrafish embryos, Mm bacteria are detected inside membrane compartments of macrophages as well as freely in the cytoplasm [, ]. Translocation of Mm to the cytoplasm is dependent on the ESX-1 secretion system required for rupture of the phagosome membrane (dashed line). By analogy with studies of Mtb in cultured macrophages, Mm bacteria escaping the phagosome are thought to be ubiquitinated by a STING-dependent pathway and targeted to selective autophagy mediated by ubiquitin receptors [, ]. DRAM1 is induced during infection by Myd88-NFκB signaling and proposed to promote the formation of autophagosomes as well as multiple vesicle fusion events between autophagosomes and lysosomes leading to the formation of larger degradative compartments [, ]. The microbicidal properties of these compartments could be enhanced due to the delivery of ubiquitinated peptides by autophagosomes []
Paper: Protection and pathology in TB: learning from the zebrafish model. Annemarie H. Meijer. Semin Immunopathol. 2016;38:261-273. PMC4779130, Fig. 3
Pathway figure: Dram1-modulated autophagic defense pathway in macrophages
